MCM2 (Homo sapiens): relations recorded in PhosphoSitePlus

MCM2 has its phosphorylation controlled by ATR [PMID 15210935, 15448142, 16446360, 17062569, 17525332, 18077418 and 32 more]; AURKA [PMID 18286467, 20177074]; CDC7 [PMID 15210935, 15302935, 16083285, 16446360, 16864800, 16899510 and 105 more]; CDK2 [PMID 15210935, 15302935, 16083285, 16446360, 16864800, 16899510 and 105 more]; CDK7 [PMID 15210935, 15302935, 16083285, 16446360, 16864800, 16899510 and 105 more]; CSNK2A1 [PMID 15210935, 15302935, 16083285, 16446360, 16864800, 16899510 and 105 more].
MCM2 has its state changed by ATR [PMID 11090622, 12545175, 12620222, 15210935, 15279790, 15448142 and 37 more]; CDC7 [PMID 10846177, 15210935, 15302935, 16083285, 16446360, 16864800 and 106 more]; CDK2 [PMID 11931757, 15210935, 15302935, 16083285, 16446360, 16864800 and 106 more].